Organism: Brachybacterium faecium DSM 4810
Source: RegPrecise 3
Regulator type: Transcription factor
Regulation mode: repressor
Size: 11 genes in 3 operons
Method: comparative genomics reconstruction; positions are relative to the first gene's start codon

Regulated operons:
- lacA-ganA. Sites: AACTGTGATCGTTTACAGTC at -97 (score 5.9); ACCCGTGATCGATTCCAGTT at 3 (score 4.9). Genes: lacA (Bfae_03990): Beta-galactosidase (EC 3.2.1.23); ganA (Bfae_03980): Arabinogalactan endo-1,4-beta-galactosidase (EC 3.2.1.89).
- SAV_1326-SAV_1327-SAV_1328-SAV_1329. Sites: AACTGGAATCGATCACGGGT at -179 (score 4.9); GACTGTAAACGATCACAGTT at -79 (score 5.9). Genes: SAV_1326 (Bfae_04000): Predicted galactosides ABC transporter, substrate-binding protein; SAV_1327 (Bfae_04010): Predicted galactosides ABC transporter, permease protein 1; SAV_1328 (Bfae_04020): Predicted galactosides ABC transporter, permease protein 2; SAV_1329 (Bfae_04030): Predicted galactosides utilization transcriptional regulator, LacI-family.
- Bfae_04140-Bfae_04130-Bfae_04120-ganA3-ganA3. Site: TACTGTAATCGATCACAGTC at -121 (score 5.7). Genes: Bfae_04140: Predicted galactosides ABC transporter, substrate-binding protein; Bfae_04130: Predicted galactosides ABC transporter, permease protein 2; Bfae_04120: Predicted galactosides ABC transporter, permease protein 1; ganA3 (Bfae_04110): Arabinogalactan endo-1,4-beta-galactosidase (EC 3.2.1.89); ganA3 (Bfae_04100): Arabinogalactan endo-1,4-beta-galactosidase (EC 3.2.1.89).

Regulon: AAur_4078 regulon
Biological process: Galactosides utilization
Regulator family: LacI
Regulator locus tag: Bfae_04030
Regulog: AAur_4078 - Micrococcineae
